MNXR157720: Galactolipid galactosyltransferase(18:1(9Z)/16:3(6Z,9Z,12Z))

Reaction: 1,2-Diacyl-sn-glycerol(14:0/16:3(6Z,9Z,12Z)) + Digalactosyl-diacylglycerol(18:1(9Z)/16:3(6Z,9Z,12Z)) = 1,2-Diacyl-3-O-galactosyl-sn-glycerol(14:0/16:3(6Z,9Z,12Z)) + 1,2-Diacyl-3-O-galactosyl-sn-glycerol(18:1(9Z)/16:3(6Z,9Z,12Z))
Not balanced or not checked.
Compounds:
- 1,2-Diacyl-sn-glycerol(14:0/16:3(6Z,9Z,12Z)) (MNXM1091501; biggM:12dgr140163n4)
- Digalactosyl-diacylglycerol(18:1(9Z)/16:3(6Z,9Z,12Z)) (MNXM1092842; biggM:dgdg1819Z163n4)
- 1,2-Diacyl-3-O-galactosyl-sn-glycerol(14:0/16:3(6Z,9Z,12Z)) (MNXM1093365; biggM:mgdg140163n4)
- 1,2-Diacyl-3-O-galactosyl-sn-glycerol(18:1(9Z)/16:3(6Z,9Z,12Z)) (MNXM1093375; biggM:mgdg1819Z163n4)

The same reaction in each source database:
- BiGG GGGT_OLE_HDTE_13_h (Galactolipid galactosyltransferase(18:1(9Z)/16:3(6Z,9Z,12Z))): Digalactosyl-diacylglycerol(18:1(9Z)/16:3(6Z,9Z,12Z)) + 1,2-Diacyl-sn-glycerol(14:0/16:3(6Z,9Z,12Z)) = 1,2-Diacyl-3-O-galactosyl-sn-glycerol(14:0/16:3(6Z,9Z,12Z)) + 1,2-Diacyl-3-O-galactosyl-sn-glycerol(18:1(9Z)/16:3(6Z,9Z,12Z))
